Complement component 2a
KEGG compound C22531
Also called: C2a

Properties:
Sequence: KIQIQRSGHL NLYLLLDCSQ SVSENDFLIF KESASLMVDR IFSFEINVSV AIITFASEPK VLMSVLNDNS RDMTEVISSL ENANYKDHEN GTGTNTYAAL NSVYLMMNNQ MRLLGMETMA WQEIRHAIIL LTDGKSNMGG SPKTAVDHIR EILNINQKRN DYLDIYAIGV GKLDVDWREL NELGSKKDGE RHAFILQDTK ALHQVFEHML DVSKLTDTIC GVGNMSANAS DQERTPWHVT IKPKSQETCR GALISDQWVL TAAHCFRDGN DHSLWRVNVG DPKSQWGKEF LIEKAVISPG FDVFAKKNQG ILEFYGDDIA LLKLAQKVKM STHARPICLP CTMEANLALR RPQGSTCRDH ENELLNKQSV PAHFVALNGS KLNINLKMGV EWTSCAEVVS QEKTMFPNLT DVREVVTDQF LCSGTQEDES PCKGESGGAV FLERRFRFFQ VGLVSWGLYN PCLGSADKNS RKRAPRSKVP PPRDFHINLF RMQPWLRQHL GDVLNFLPL
Type: Peptide
Organism: Homo sapiens

Pathways:
Complement and coagulation cascades (map04610)

Networks:
Kaposi sarcoma-associated herpesvirus (KSHV) (nt06164)
Herpes simplex virus 1 (HSV-1) (nt06168)
SARS coronavirus 2 (SARS-CoV-2) (nt06171)
Complement cascade (nt06513)

Cross-references:
PubChem: 497619890
